# transmembrane protein 144
KEGG ortholog K28778
Symbol: TMEM144, SLC35G7

## Genes in model organisms
* Homo sapiens (human): TMEM144
* Rattus norvegicus (rat): Tmem144
